Target: CCNB3
Organism: Homo sapiens
Identifier: Q8WWL7
Protein name: G2/mitotic-specific cyclin-B3

Regulation collected from pathway and interaction resources:
- CDK2 (Cyclin-dependent kinase 2) acts on CCNB3 [BioGRID, HPRD, PhosphoPoint, SPIKE; PMID 12185076, 17145710]
- ANAPC1 (Anaphase-promoting complex subunit 1) inhibits CCNB3 [ACSN, Wang; PMID 16123593]
- ANAPC10 (Anaphase-promoting complex subunit 10) inhibits CCNB3 [ACSN, Wang; PMID 16123593]
- ANAPC11 (Anaphase-promoting complex subunit 11) inhibits CCNB3 [ACSN, Wang; PMID 16123593]
- ANAPC13 (Anaphase-promoting complex subunit 13) inhibits CCNB3 [ACSN, Wang; PMID 16123593]
- ANAPC2 (Anaphase-promoting complex subunit 2) inhibits CCNB3 [ACSN, Wang; PMID 16123593]
- ANAPC4 (Anaphase-promoting complex subunit 4) inhibits CCNB3 [ACSN, Wang; PMID 16123593]
- ANAPC5 (Anaphase-promoting complex subunit 5) inhibits CCNB3 [ACSN, Wang; PMID 16123593]
- ANAPC7 (Anaphase-promoting complex subunit 7) inhibits CCNB3 [ACSN, Wang; PMID 16123593]
- CDC16 (Cell division cycle protein 16 homolog) inhibits CCNB3 [ACSN, Wang; PMID 16123593]
- CDC23 (Cell division cycle protein 23 homolog) inhibits CCNB3 [ACSN, Wang; PMID 16123593]
- CDC26 (Anaphase-promoting complex subunit CDC26) inhibits CCNB3 [ACSN, Wang; PMID 16123593]
- CDC27 (Cell division cycle protein 27 homolog) inhibits CCNB3 [ACSN, Wang; PMID 16123593]
- Signalling regulators without a cited paper, each inhibits CCNB3: FZR1, GADD45A, GADD45B [Wang]; GADD45G, SFN [KEGG, Wang]
- FOXP3 (Forkhead box protein P3) regulates transcription of CCNB3 [HTRIdb; PMID 20554955]
- Binding partners, no direction known: CDK1 [KEGG, Wang]; FOXO6 [KEGG]

Intercellular roles and location: intracellular